MNXR177709: RXN0-5468.c

Reaction: Alcohols + Ox-Thioredoxin + H2O = Alkyl-Hydro-Peroxides + Red-Thioredoxin
Not balanced or not checked.
Compounds:
- Alcohols (MNXM491162; seedM:cpd22318), HO*, charge 0, SMILES [*]O[H]
- Ox-Thioredoxin (MNXM729080; seedM:cpd27735), C10H13N4O4S2*4, charge 1, SMILES [*][NH2+]C1CSSCC(C([*])=O)NC(=O)C([*])NC(=O)C([*])NC1=O
- H2O (WATER; mnx:WATER), H2O, charge 0, SMILES [H]O[H]
- Alkyl-Hydro-Peroxides (MNXM491193; seedM:cpd22337), HO2*, charge 0, SMILES [*]OO[H]
- Red-Thioredoxin (MNXM741336; seedM:cpd28060), C10H14N4O4S2*4, charge 0, SMILES [*][NH2+]C(C[S-])C(=O)NC([*])C(=O)NC([*])C(=O)NC(CS)C([*])=O
EC numbers: 1.11.1.15 (Transferred entry: 1.11.1.24, 1.11.1.25, 1.11.1.26, 1.11.1.27, 1.11.1.28 and 1.11.1.29)

The same reaction in each source database:
- ModelSEED rxn26351 (RXN0-5468.c): Alkyl-Hydro-Peroxides + Red-Thioredoxin = H2O + Alcohols + Ox-Thioredoxin
- ModelSEED rxn38531 (RXN0-5468.d): Alkyl-Hydro-Peroxides + Red-Thioredoxin = H2O + Alcohols + Ox-Thioredoxin
